HLA-C triggers CD160-mediated NK-cell cytotoxicity (Human)
Organism: Homo sapiens
Type: Gene Ontology causal activity model
Gene products: CD160, HLA-C, IFNG, IL6, PIK3C3

Activities:
1. receptor ligand activity, enabled by HLA-C [direct assay: PMID 12486241]
   input: CD160 [PMID 12486241]
   occurs in: extracellular region [PMID 12486241]
   part of: positive regulation of natural killer cell mediated cytotoxicity [PMID 12486241]
   directly positively regulates (+) step 2 (CD160 MHC class I receptor activity) [direct assay: PMID 12486241]

2. MHC class I receptor activity, enabled by CD160 [direct assay: PMID 15494480]
   occurs in: plasma membrane [PMID 11978774]
   part of: positive regulation of natural killer cell mediated cytotoxicity [PMID 12486241]
   directly positively regulates (+) step 3 (PIK3C3 phosphatidylinositol kinase activity)

3. phosphatidylinositol kinase activity, enabled by PIK3C3 [direct assay: PMID 7628435]
   occurs in: plasma membrane [PMID 17307798]
   part of: positive regulation of natural killer cell mediated cytotoxicity [PMID 17307798]
   indirectly positively regulates (+) step 5 (IL6 cytokine activity) [direct assay: PMID 7628435]; step 4 (IFNG cytokine activity) [direct assay: PMID 7628435]

4. cytokine activity, enabled by IFNG [direct assay: PMID 16914093]
   occurs in: extracellular region [PMID 16914093]
   part of: type II interferon-mediated signaling pathway [PMID 16914093]

5. cytokine activity, enabled by IL6 [direct assay: PMID 12829785]
   occurs in: extracellular region [PMID 11080265]
   part of: interleukin-6-mediated signaling pathway [PMID 12829785]